Pathway: L-lysine biosynthesis via DAP pathway
Organism: Shewanella woodyi (strain ATCC 51908 / MS32)

Class: Amino-acid biosynthesis

Sub-pathway: (S)-tetrahydrodipicolinate from L-aspartate
Step 4 of 4: 4-hydroxy-tetrahydrodipicolinate reductase, gene dapB (Swoo_3579), UniProt B1KRS8, EC 1.17.1.8
  (S)-2,3,4,5-tetrahydrodipicolinate + NAD(+) + H2O = (2S,4S)-4-hydroxy-2,3,4,5-tetrahydrodipicolinate + NADH + H(+) [RHEA:35323]
  (S)-2,3,4,5-tetrahydrodipicolinate + NADP(+) + H2O = (2S,4S)-4-hydroxy-2,3,4,5-tetrahydrodipicolinate + NADPH + H(+) [RHEA:35331]
  Location: Cytoplasm
  Evidence for the pathway: by sequence model

Sub-pathway: LL-2,6-diaminopimelate from (S)-tetrahydrodipicolinate (succinylase route)
Step 3 of 3: Succinyl-diaminopimelate desuccinylase, gene dapE (Swoo_2188), UniProt B1KDS3, EC 3.5.1.18
  N-succinyl-(2S,6S)-2,6-diaminopimelate + H2O = (2S,6S)-2,6-diaminopimelate + succinate [RHEA:22608]
  Cofactors: Zn(2+), Co(2+)
  Evidence for the pathway: by sequence model

Sub-pathway: DL-2,6-diaminopimelate from LL-2,6-diaminopimelate
Step 1 of 1: Diaminopimelate epimerase, gene dapF (Swoo_0487), UniProt B1KQD0, EC 5.1.1.7
  (2S,6S)-2,6-diaminopimelate = meso-2,6-diaminopimelate [RHEA:15393]
  Location: Cytoplasm
  Evidence for the pathway: by sequence model
